MNXR104138: reaction in the MetaNetX namespace

Reaction: 4 CMP + S4l3n3l4n4m2masn = 4 CMP-N-acetyl-beta-neuraminate + L3n3l4n4m2masn
Not balanced or not checked.
Compounds:
- CMP (MNXM1103302; chebi:60377), C9H12N3O8P, charge -2, SMILES NC1=NC(=O)N([C@@H]2O[C@H](COP(=O)([O-])[O-])[C@@H](O)[C@H]2O)C=C1
- S4l3n3l4n4m2masn (MNXM165139; biggM:s4l3n3l4n4m2masn)
- CMP-N-acetyl-beta-neuraminate (MNXM1103953; chebi:57812), C20H29N4O16P, charge -2, SMILES CC(=O)N[C@H]1[C@H]([C@H](O)[C@H](O)CO)O[C@](OP(=O)([O-])OC[C@H]2O[C@@H](N3C=CC(N)=NC3=O)[C@H](O)[C@@H]2O)(C(=O)[O-])C[C@@H]1O
- L3n3l4n4m2masn (MNXM164882; biggM:l3n3l4n4m2masn)

The same reaction in each source database:
- BiGG S23TN22g: 4 H+ + 4 CMP C9H12N3O8P + S4l3n3l4n4m2masn[g] = 4 CMP-N-acetylneuraminate + L3n3l4n4m2masn[g]
